Ethinyl Estradiol
Peromyscus californicus, Comparative Toxicogenomics Database, MeSH D004997

Ethinyl Estradiol results in increased expression of mRNA:
- AKTIP, ANKIB1, ARHGDIA, CELF2, CMPK1, DNAJC8, DUSP26, EPB41L1, EPRS1, ERGIC2, FBH1, GLB1L, GLCE, GPR108, GRB10, HIP1R, KIF13A, KRTAP10-7, KTI12, LRP11, LRPAP1, MBNL2, MME, NFASC, OCLN, PHACTR2, RAP1GAP, RPS6KA2, RRAS2, SCAMP4, SYNPO, TBL2, TLK2, TNPO2, TOPORS, TSC22D1, UBL4A, ZNF391 (PMID 28196854)

Ethinyl Estradiol results in decreased expression of mRNA:
- ARNT2, BACC1, BPTF, CAPN15, CEPT1, CLN6, CNKSR2, EIF4A1, FADS1, FAIM2, FAM222A, GOT1, HMGB3, JOSD2, KCND3, LUC7L3, MYRF, NDUFS8, NEK7, PAN3, PATJ, PDK3, PLEKHA1, PPM1K, R3HDM2, RANGAP1, RNF24, RPS6KA2, RRP8, SACS, SEMA4D, SLC35A4, SLIT1, SUCO, TMEM175, TRIM13, WSCD2, ZNF131 (PMID 28196854)

Effects on cell and tissue processes:
- Ethinyl Estradiol affects innate vocalization behavior (PMID 29912934)
- Ethinyl Estradiol results in decreased parental behavior (PMID 30003164)
